A drug

## Properties
Formula: C25H30F2N2O4
Exact mass: 460.2174
Mol weight: 460.5135

## Efficacy
Bronchodilator, beta2-Adrenergic receptor agonist

## Targets
ADRB2

## Pathways of the targets
Calcium signaling pathway (hsa04020)
cAMP signaling pathway (hsa04024)
Neuroactive ligand-receptor interaction (hsa04080)

## Class
Cardiovascular agent
DG01456  Adrenergic receptor agonist
DG01455  beta-Adrenergic receptor agonist
DG01452  beta2-Adrenergic receptor agonist

Name of this drug: Abediterol (USAN/INN)
KEGG drug D10219

## Classification
Drug groups > Cardiovascular agent > DG01456  Adrenergic receptor agonist > DG01455  beta-Adrenergic receptor agonist > DG01452  beta2-Adrenergic receptor agonist > DG01232  Abediterol
Target-based classification of drugs > G Protein-coupled receptors > Rhodopsin family > Adrenaline > ADRB2

## Comment
Phenethylamine derivative
Treatment of asthma and COPD
Chemical structure group: DG01232

## Cross-references
CAS: 915133-65-2
PubChem: 163312250
ChEBI: 142077
